EC 3.6.1.15: nucleoside-triphosphate phosphatase (BRENDA) (part 3 of 3)
Reaction: a nucleoside triphosphate + H2O = a nucleoside diphosphate + phosphate

Matoba, K.; Shiba, T.; Takeuchi, T.; Sibley, L.D.; Seiki, M.; Kikyo, F.; Horiuchi, T.; Asai, T.; Harada, S. Crystallization and preliminary X-ray structural analysis of nucleoside triphosphate hydrolases from Neospora caninum and Toxoplasma gondii (2010), Acta Crystallogr. Sect. F, 66, 1445-1448.
Organisms: Neospora caninum, Toxoplasma gondii
Protein: C9K7J7 [Neospora caninum]; NTP3 (Q27893) [Toxoplasma gondii]
Substrates and products: ATP + H2O -> ADP + phosphate [Toxoplasma gondii, Neospora caninum]
Crystal structure: sitting drop vapor diffusion method, using 10-12% (w/v) PEG 3350, 0.1 M Tris-HCl pH 7.4, 2% (v/v) glycerol, at 20°C [Toxoplasma gondii]; sitting drop vapor diffusion method, using 8-10% (w/v) PEG 3350, 0.1 M Tris-HCl pH 7.4, 50 mM diammonium phosphate and 2%(v/v) glycerol, at 20°C [Neospora caninum]
Cloning: expressed in Escherichia coli BL21 cells [Toxoplasma gondii, Neospora caninum]
Purification: Toyopearl DEAE-650S column chromatography, Source 15Q column chromatography, and Superdex 200 pg gel filtration [Toxoplasma gondii, Neospora caninum]
Names used: NTPase [Neospora caninum]; NTPase-I [Toxoplasma gondii]; nucleoside triphosphate hydrolase [Toxoplasma gondii, Neospora caninum]

Shalaeva, D.N.; Cherepanov, D.A.; Galperin, M.Y.; Golovin, A.V.; Mulkidjanian, A.Y. Evolution of cation binding in the active sites of P-loop nucleoside triphosphatases in relation to the basic catalytic mechanism (2018), eLife, 7, e37373 .
Organisms: Arabidopsis thaliana, Escherichia coli
Natural substrates and products: ATP + H2O -> ADP + phosphate [Escherichia coli, Arabidopsis thaliana]; GTP + H2O -> GDP + phosphate [Escherichia coli, Arabidopsis thaliana]
Substrates and products: substrate binding structures in presence of Mg2+, NMR structures, overview [Escherichia coli, Arabidopsis thaliana]
Metals and ions: K+ (binding structure analysis, activates) [Escherichia coli, Arabidopsis thaliana]; Mg2+ (dependent on, activates) [Escherichia coli, Arabidopsis thaliana]; cation binding to Mg2+-NTP complexes in water, molecular dynamics simulations, overview. Cation binding induces eclipsed conformation of the phosphate chain. Activation of P-loop NTPases by monovalent cations [Escherichia coli, Arabidopsis thaliana]; Na+ (binding structure analysis, activates) [Escherichia coli, Arabidopsis thaliana]; NH4+ (binding structure analysis, activates) [Escherichia coli, Arabidopsis thaliana]
Activators (+): activation mechanism, overview. Catalytic activity of P-loop NTPases typically depends upon their interaction with other proteins or domains of the same protein or RNA/DNA molecules, upon this interaction, activating Arg or Lys fingers are inserted into the catalytic site [Escherichia coli, Arabidopsis thaliana]
Function: evolution (evolution of cation binding in the active sites of P-loop nucleoside triphosphatases in relation to the basic catalytic mechanism, overview) [Escherichia coli, Arabidopsis thaliana]; combined comparative structure analysis with molecular dynamics simulations of Mg-ATP and Mg-GTP complexes in water and in the presence of potassium, sodium, or ammonium ions. In all analyzed structures of diverse P-loop NTPases, the conserved P-loop motif keeps the triphosphate chain of bound NTPs (or their analogues) in an extended, catalytically prone conformation, similar to that imposed on NTPs in water by potassium or ammonium ions. Mg-NTP complexes and their binding in the active sites of P-loop NTPases, substrate binding, structure overview. Catalytic activity of P-loop NTPases typically depends upon their interaction with other proteins or domains of the same protein or RNA/DNA molecules, upon this interaction, activating Arg or Lys fingers are inserted into the catalytic site. Some P-loop NTPases functionally depend not on Arg/Lys fingers, but on monovalent cations. Molecular dynamics simulations, overview [Escherichia coli, Arabidopsis thaliana]
Names used: nucleoside triphosphatase [Escherichia coli, Arabidopsis thaliana]; P-loop NTPase [Escherichia coli, Arabidopsis thaliana]

Weiss, P.H.; Batista, F.; Wagner, G.; Magalhaes, M.d.e. .L.; Miletti, L.C. Kinetic and biochemical characterization of Trypanosoma evansi nucleoside triphosphate diphosphohydrolase (2015), Exp. Parasitol., 153, 98-104 .
Organisms: Trypanosoma evansi
Protein: A0A0E3JDD8
Natural substrates and products: ATP + H2O -> ADP + phosphate
Substrates and products: ADP + H2O -> AMP + phosphate; GTP + H2O -> GDP + phosphate; ITP + H2O -> IDP + phosphate; nucleoside phosphorylase activity was monitored spectrophotometrically by following orthophosphate release using the malachite green method; UTP + H2O -> UDP + phosphate
Metals and ions: Ca2+ (activates); K+ (activates); Mg2+ (activates); cations are required for catalytic activity, highest activity with a combination of K+, Mg2+, and Ca2+, with sucrose and glucose
Activators (+): D-glucose (increases Vmax, especially in presence of cations); sucrose (increases Vmax, especially in presence of cations)
Inhibitors (-): Na+
KM: steady-state kinetics, Vmax values, overview; 0.55 mM for UTP (pH 7.5, 25°C, recombinant enzyme, in presence of 10 mM KCl, 0.5 mM CaCl2, 10 mM MgCl2, 10 mM glucose, and 100 mM sucrose); 1.04 mM for ADP (pH 7.5, 25°C, recombinant enzyme, in presence of 10 mM KCl, 0.5 mM CaCl2, 10 mM MgCl2, 10 mM glucose, and 100 mM sucrose); 1.08 mM for ITP (pH 7.5, 25°C, recombinant enzyme, in presence of 10 mM KCl, 0.5 mM CaCl2, 10 mM MgCl2, 10 mM glucose, and 100 mM sucrose); 1.2 mM for GTP (pH 7.5, 25°C, recombinant enzyme, in presence of 10 mM KCl, 0.5 mM CaCl2, 10 mM MgCl2, 10 mM glucose, and 100 mM sucrose); 1.26 mM for ATP (pH 7.5, 25°C, recombinant enzyme, in absence of cations); 1.5 mM for ATP (pH 7.5, 25°C, recombinant enzyme, in presence of Ca2+); 1.53 mM for ATP (pH 7.5, 25°C, recombinant enzyme, in presence of 10 mM KCl, 0.5 mM CaCl2, 10 mM MgCl2, 10 mM glucose, and 100 mM sucrose); 1.53 mM for ATP (pH 7.5, 25°C, recombinant enzyme, in presence of Na+); 1.54 mM for ATP (pH 7.5, 25°C, recombinant enzyme, in presence of K+); 1.59 mM for ATP (pH 7.5, 25°C, recombinant enzyme, in presence of Mg2+)
Function: evolution (Sequence similarity analysis and distance tree show high level (98%) of identity between Trypanosoma evansi and Trypanosoma brucei brucei (UniProt ID D6XLB5) NTPDase. Trypanosoma evansi NTPDase encloses the GDA1/CD39 nucleoside phosphatase family domain as well as exopolyphosphatase (Ppx-GppA) domain following five apyrase conserved regions (ACR)); physiological function (nucleoside triphosphate diphospho-hydrolases (NTPDases) catalyze the hydrolysis of several nucleosides tri and diphosphate playing major roles in eukaryotes including purinergic signaling, inflammation, hemostasis, purine salvage and host-pathogen interactions)
Localisation: cell surface; membrane (the enzyme is a membrane bound protein facing the extracellular side of the cell)
Source tissue: trypomastigote
Subunits: x * 65000, recombinant His-tagged enzyme, SDS-PAGE, x * 65599, sequence calculation
pH optimum: 7.5 (assay at)
Temperature optimum: 25 °C (assay at)
Temperature range: 10-45 °C (at 10°C the enzyme shows little activity, which increases exponentially showing an optimum of 32°C, followed by rapidly decreasing rates and almost null activities at temperatures greater than 45°C)
pI: 6.91 (sequence calculation)
Cloning: DNA and amino acid sequence determination and analysis, recombinant expression of the soluble His-tagged enzyme in Escherichia coli strain Rosetta Gammi (DE3)
Purification: recombinant soluble His-tagged enzyme from Escherichia coli strain Rosetta Gammi (DE3) to homogeneity by nickel affinity chromatography and dialysis
Names used: NTPDase; nucleoside triphosphate diphospho-hydrolase; nucleoside triphosphate diphosphohydrolase

Olias, P.; Sibley, L.D. Functional analysis of the role of Toxoplasma gondii nucleoside triphosphate hydrolases I and II in acute mouse virulence and immune suppression (2016), Infect. Immun., 84, 1994-2001 .
Organisms: Toxoplasma gondii
Protein: NTP3 (Q27893), NTP1 (Q27895)
Substrates and products: the enzymatic effect of NTPases is independent of the species or cell type background of the reporter assay, as reflected by very similar results in both murine RAW264.7 macrophages and human HeLa cells
Function: malfunction (knockouts of isozymes NTPase II and I are not essential for growth or virulence in CD1 mice and do not affect STAT1 transcription. In contrast to the NTPase I mutant, deletion of NTPase II causes only a mild change in inhibition of the FLUC activity in both HeLa cells and RAW-264.7 macrophages); malfunction (knockouts of isozymes NTPase II and I are not essential for growth or virulence in CD1 mice and do not affect STAT1 transcription. The NTPase I knockout in the type I strain mirrors the less inhibitory phenotype of type II (ME49) and III (CTG) strains, which naturally lack NTPase I); physiological function (strong negative influence of NTPase I on the FLUC activity in both HeLa cells and RAW-264.7 macrophages)
Source tissue: tachyzoite (maintained in human foreskin fibroblast (HFF) cell monolayers in regular growth media)
Variants: generation of NTPase single- and double-disruptant mutants using CRISPR/Cas9 technology, the disruptant mutants lack either NTPase I (DELTAntpase I, RHDELTAhxgprt/ntpaseI::DHFR) or NTPase II (DELTAntpase II, RHDELTAhxgprt/ntpaseII::DHFR) or both. Knockouts of NTPase II and I are not essential for growth or virulence in CD1 mice and do not affect STAT1 transcription. ATP-dependent assays; generation of NTPase single- and double-disruptant mutants using CRISPR/Cas9 technology, the disruptant mutants lack either NTPase I (DELTAntpase I, RHDELTAhxgprt/ntpaseI::DHFR) or NTPase II (DELTAntpase II, RHDELTAhxgprt/ntpaseII::DHFR) or both. Knockouts of NTPase II and I are not essential for growth or virulence in CD1 mice and do not affect STAT1 transcription. Toxoplasma gondii strains null for both NTPase I and NTPase II can be used to avoid interference artifacts in ATP-dependent assays
Names used: NTP1; NTP3; NTPase 1; NTPase 2; NTPase-I (UniProt); NTPase-II (UniProt); nucleoside triphosphate hydrolases I (UniProt); nucleoside triphosphate hydrolases II (UniProt); nucleoside-triphosphatase 1; nucleoside-triphosphatase 2

Unciuleac, M.C.; Smith, P.C.; Shuman, S. Crystal structure and biochemical characterization of a Mycobacterium smegmatis AAA-type nucleoside triphosphatase phosphohydrolase (Msm0858) (2016), J. Bacteriol., 198, 1521-1533 .
Organisms: Mycolicibacterium smegmatis, Mycolicibacterium smegmatis ATCC 700084, Mycolicibacterium smegmatis mc(2)155
Protein: MSMEG_0858 (A0QQS4) (i.e. Mycobacterium smegmatis) [Mycolicibacterium smegmatis, Mycolicibacterium smegmatis ATCC 700084, Mycolicibacterium smegmatis mc(2)155]
Natural substrates and products: ATP + H2O -> ADP + phosphate [Mycolicibacterium smegmatis, Mycolicibacterium smegmatis ATCC 700084, Mycolicibacterium smegmatis mc(2)155]; CTP + H2O -> CDP + phosphate [Mycolicibacterium smegmatis, Mycolicibacterium smegmatis ATCC 700084, Mycolicibacterium smegmatis mc(2)155]; dATP + H2O -> dADP + phosphate [Mycolicibacterium smegmatis]; dCTP + H2O -> dCDP + phosphate [Mycolicibacterium smegmatis]; dGTP + H2O -> dGDP + phosphate (best substrate) [Mycolicibacterium smegmatis]; dTTP + H2O -> dTDP + phosphate [Mycolicibacterium smegmatis]; GTP + H2O -> GDP + phosphate [Mycolicibacterium smegmatis, Mycolicibacterium smegmatis ATCC 700084, Mycolicibacterium smegmatis mc(2)155]; UTP + H2O -> UDP + phosphate [Mycolicibacterium smegmatis, Mycolicibacterium smegmatis ATCC 700084, Mycolicibacterium smegmatis mc(2)155]
Substrates and products: dGTP + H2O -> dGDP + phosphate [Mycolicibacterium smegmatis]; dUTP + H2O -> dUDP + phosphate [Mycolicibacterium smegmatis]; enzyme Msm0858 is a magnesium-dependent ATPase and is active with all nucleoside triphosphates (NTPs) and deoxynucleoside triphosphates (dNTPs) as substrates [Mycolicibacterium smegmatis, Mycolicibacterium smegmatis ATCC 700084, Mycolicibacterium smegmatis mc(2)155]
Metals and ions: Ca2+ (high activation) [Mycolicibacterium smegmatis]; Mg2+ (dependent on, highest activation) [Mycolicibacterium smegmatis]; Mn2+ (moderate activation) [Mycolicibacterium smegmatis]; poor activation by Cu2+, Cd2+, Co2+, and Zn2+, no activation by Ni2+ [Mycolicibacterium smegmatis]
Function: malfunction (simultaneous mutations of the D1 and D2 active-site motifs are required to abolish ATPase activity. ATPase activity is effaced by mutation of the putative D2 arginine finger, suggesting that Msm0858 might oligomerize during the ATPase reaction cycle. A truncated variant Msm0858 (amino acids 212-745) that lacks the N domain is characterized as a catalytically active homodimer) [Mycolicibacterium smegmatis]; mutational analysis of the A-box and B-box motifs indicated that the D1 and D2 AAA domains are both capable of ATP hydrolysis, structure comparisons of the enzymes with mammalian protein p97, homology of the tandem AAA domains of Msm0858 and p97, overview [Mycolicibacterium smegmatis]
Variants: D327A (site-directed mutagenesis, the mutant shows reduced activity compared to wild-type) [Mycolicibacterium smegmatis]; D327A/E585A (site-directed mutagenesis, inactive mutant) [Mycolicibacterium smegmatis]; E585A (site-directed mutagenesis, the mutant shows reduced activity compared to wild-type) [Mycolicibacterium smegmatis]; K276A (site-directed mutagenesis, the mutant shows reduced activity compared to wild-type) [Mycolicibacterium smegmatis]; K276A/K532A (site-directed mutagenesis, inactive mutant) [Mycolicibacterium smegmatis]; K532A (site-directed mutagenesis, the mutant shows reduced activity compared to wild-type) [Mycolicibacterium smegmatis]; construction of a truncated variant Msm0858 (amino acids 212-745) that lacks the N domain, the mutant is a catalytically active homodimer, quarternary strutcure analysis, overview [Mycolicibacterium smegmatis]; R641A (site-directed mutagenesis, Arg641 is the predicted arginine finger of the D2 AAA domain based on the structural alignment of Msm0858 to p97, almost inactive mutant) [Mycolicibacterium smegmatis]
Subunits: monomer (1 * 78000, SDS-PAGE) [Mycolicibacterium smegmatis]; the Msm0858 structure comprises (i) an N-terminal domain (amino acids 17-201) composed of two beta-barrel modules and (ii) two AAA domains, D1 (amino acids 212-473) and D2 (amino acids 476-744), each of which has ADP in the active site. Msm0858-ADP is a monomer in solution and in crystallized form. The D1 and D2 AAA domains are both capable of ATP hydrolysis, Enzyme structure analysis, detailed overview. Msm0858 might oligomerize during the ATPase reaction cycle [Mycolicibacterium smegmatis]
Molecular weight: 78000 Da (glycerol gradient sedimentation centrifugation) [Mycolicibacterium smegmatis]
pH optimum: 8 (assay at) [Mycolicibacterium smegmatis]
Temperature optimum: 37 °C (assay at) [Mycolicibacterium smegmatis]
Crystal structure: purified recombinant wild-type enzyme and SeMet-labeled enzyme, hanging drop vapor diffusion method, mixing of 6.5 mg/ml protein in 20 mM Tris-HCl, pH 8.0, 100 mM NaCl, and 10 mM DTT, with an equal volume of reservoir solution containing 0.3 M ammonium tartrate dibasic and 25% PEG 3350, room temperature, 1 week, X-ray diffraction structure determination and analysis at 2.5 and 3.2 A resolution, respectively [Mycolicibacterium smegmatis]
Cloning: gene MSMEG_0858, recombinant expression of N-terminally His10-tagged enzyme in Escherichia coli strain BL21(DE3) and of selenomethionine (SeMet)-substituted Msm0858 in Escherichia coli strain B834 [Mycolicibacterium smegmatis]
Purification: recombinant wild-type or SeMet-labeled His10-tagged enzyme from Escherichia coli strains BL21(DE3) or B834 by nickel affinity chromatography, tag cleavage by Smt3-specific protease Ulp1, a second step of nickel affinity chromatography, and ultrafiltration, followed by dialysis [Mycolicibacterium smegmatis]
Names used: AAA-type nucleoside triphosphatase phosphohydrolase [Mycolicibacterium smegmatis]; cell division control protein Cdc48 (UniProt) [Mycolicibacterium smegmatis]; Msm0858 [Mycolicibacterium smegmatis]

Han, K.R.; Lee, J.H.; Kotiguda, G.G.; Jung, K.H.; Chung, M.S.; Kang, S.; Hwang, S.; Kim, K.H. Nucleotide triphosphatase and RNA chaperone activities of murine norovirus NS3 (2018), J. Gen. Virol., 99, 1482-1493 .
Organisms: Murine norovirus
Protein: MNV
Natural substrates and products: ATP + H2O -> ADP + phosphate; CTP + H2O -> CDP + phosphate; GTP + H2O -> GDP + phosphate; UTP + H2O -> UDP + phosphate
Substrates and products: ATP and GTP are preferred over CTP and UTP for hydrolysis by MNV NS3, with ATP being the most favoured substrate. The MNV NS3 has an NTPase-independent RNA chaperone-like activity. NS3 destabilizes double-stranded RNA in the presence of Mg2+ or Mn2+ in an NTP-independent manner
Metals and ions: Mg2+ (dependent on, 4fold activation at 5 mM)
Function: malfunction (mutation of the conserved NTPase motifs blocks enzyme activity and viral replication in cells. The RNA destabilization activity is not affected by mutagenesis of the conserved motifs of NTPase); MNV NS3 has three domains: the N-terminal domain (NTD, 1-105) with a linker (106-129), the core domain (130-285) and the C-terminal domain (CTD, 290-364). The conserved motifs are crucial to the NTPase activity of NS3
Variants: D213A (site-directed mutagenesis, mutant shows significantly reduced NTPase activity compared to the wild-type NS3 protein); K169A (site-directed mutagenesis, the mutant shows significantly reduced NTPase activity compared to the wild-type NS3 protein); site-directed mutagenesis of the conserved NTPase motifs in NS3 blocking enzyme activity and viral replication in cells; N260A (site-directed mutagenesis, mutant shows significantly reduced NTPase activity compared to the wild-type NS3 protein)
Subunits: MNV NS3 has three domains: the N-terminal domain (NTD, 1-105) with a linker (106-129), the core domain (130-285) and the C-terminal domain (CTD, 290-364)
Molecular weight: 1200000 Da (recombinant enzyme oligomer, native PAGE)
Temperature optimum: 55 °C
Cloning: recombinant expression of C-terminally His-tagged enzyme in Escherichia coli in inclusion bodies, recombinant expression of MBP-tagged enzyme in Escherichia coli
Purification: recombinant MBP-tagged enzyme from Escherichia coli by amylose affinity chromatography and gel filtration. When the MBP-NS3 is treated with TEV protease to remove its MBP tag, the free NS3 becomes unstable and aggregates
Names used: Mg2+-dependent NTPase; NS3